Data on one enzyme class from the literature (BRENDA)

Natural substrates and products:
- thiamine + O2 -> ?; unidentified soil bacterium [Neal 1970, Gomez-Moreno 1979, Gomez-Moreno 1985]

Substrates and products:
- oxythiamine + O2 -> ? + H2O2; unidentified soil bacterium [Neal 1970, Gomez-Moreno 1979, Gomez-Moreno 1985]
- pyrithiamine + O2 -> ? + H2O2; unidentified soil bacterium [Neal 1970, Gomez-Moreno 1979, Gomez-Moreno 1985]
- thiamine + O2 -> thiamine acetate + H2O2; unidentified soil bacterium [Neal 1970, Gomez-Moreno 1979]
- thiamine + O2 => thiamine acetate + H2O2 (reaction via an aldehyde intermediate which is not released); unidentified soil bacterium [Gomez-Moreno 1985]
- thiamine acetic acid + H2O2 <=> thiamine + O2 + H2O; unidentified soil bacterium [Gomez-Moreno 1985]

Cofactors:
- FAD; unidentified soil bacterium [Neal 1970]
- FAD (1 mol/mol enzyme); unidentified soil bacterium [Gomez-Moreno 1985]
- FAD (8-alpha-N(1)-histidyl-FAD); unidentified soil bacterium [Gomez-Moreno 1979, Gomez-Moreno 1985]

Inhibitors (-):
- Cu2+; unidentified soil bacterium [Neal 1970]
- Hg2+; unidentified soil bacterium [Neal 1970]
- p-Chloromeruribenzoate; unidentified soil bacterium [Neal 1970]
- pyrithiamine; unidentified soil bacterium [Gomez-Moreno 1985]
- Quinacrine; unidentified soil bacterium [Neal 1970]
- Semicarbazide; unidentified soil bacterium [Neal 1970]

KM:
- 1.72 mM for thiamine; unidentified soil bacterium [Neal 1970]

kcat:
- 1.67 s-1 for thiamine (thiamine acetate formed); unidentified soil bacterium [Neal 1970]
- 5 s-1 for H2O2 (release of H+); unidentified soil bacterium [Gomez-Moreno 1985]

Specific activity:
- 2.18 µmol/min/mg; unidentified soil bacterium [Neal 1970]

Subunits:
- monomer (1 * 49000-50000, SDS-PAGE); unidentified soil bacterium [Gomez-Moreno 1979]

Molecular weight:
- 41500 Da (gel filtration); unidentified soil bacterium [Neal 1970]
- 52000 Da (gel filtration); unidentified soil bacterium [Gomez-Moreno 1979]

pH optimum:
- 8-9; unidentified soil bacterium [Neal 1970]

Thermal stability:
- 50 °C (stable for 30 min); unidentified soil bacterium [Neal 1970]
- 65 °C (not stable above); unidentified soil bacterium [Neal 1970]

Storage:
- -70°C, 3 months; unidentified soil bacterium [Neal 1970]
- 4°C, 1 week; unidentified soil bacterium [Neal 1970]

Enzyme: EC 1.1.3.23: thiamine oxidase.
Synonyms: thiamin dehydrogenase, thiamin oxidase, thiamin:oxygen 5-oxidoreductase, thiamine dehydrogenase
KEGG pathways: Thiamine metabolism
Protein:
- ATCC 25589; unidentified soil bacterium [Neal 1970, Gomez-Moreno 1979, Gomez-Moreno 1985]

References:
[Neal 1970] Neal, R.A. Bacterial metabolism of thiamine. 3. Metabolism of thiamine to 3-(2-methyl-4-amino-5-pyrimidylmethyl)-4-methyl-thiazole-5-acetic acid (thiamine acetic acid) by a flavoprotein isolated from a soil microorganism (1970), J. Biol. Chem., 245, 2599-2604.
[Gomez-Moreno 1979] Gomez-Moreno, C.; Choy, M.; Edmondson, D.E. Purification and properties of the bacterial flavoprotein: thiamin dehydrogenase (1979), J. Biol. Chem., 254, 7630-7635.
[Gomez-Moreno 1985] Gomez-Moreno, C.; Edmondson, D.E. Evidence for an aldehyde intermediate in the catalytic mechanism of thiamine oxidase (1985), Arch. Biochem. Biophys., 239, 46-52.